5-formyl-2'-deoxyuridine 5'-triphosphate
Homo sapiens, Comparative Toxicogenomics Database, MeSH C105691

Interactions in context:
- POLB protein binds to and results in increased metabolism of 5-formyl-2'-deoxyuridine 5'-triphosphate (PMID 28862449)

Effects on cell and tissue processes:
- [POLB protein binds to and results in increased metabolism of 5-formyl-2'-deoxyuridine 5'-triphosphate] which results in increased DNA modification (PMID 28862449)
